Enzyme: PDK1
Species: Rattus norvegicus
Database: iPTMnet
Note: the organism is that of the substrates

Substrates (phosphorylation sites) (1):
- Pdha1 (pyruvate dehydrogenase E1 subunit alpha 1): S232 (UniProt); S293 (UniProt); S300 (UniProt); PMID 19341700
